Ortholog: ankyrin repeat domain-containing protein 2
KEGG ortholog K21434
Symbol: ANKRD2

Pathways:
Cytoskeleton in muscle cells (map04820)

Functional classification:
KEGG Orthology (KO) > Brite Hierarchies > Protein families: genetic information processing > Membrane trafficking
Membrane trafficking > Others > Actin-binding proteins > Others

Genes in model organisms:
Homo sapiens (human): ANKRD2
Mus musculus (house mouse): Ankrd2
Rattus norvegicus (rat): Ankrd2
Danio rerio (zebrafish): ankrd2

Cross-references:
GO: 0031432

References:
Pallavicini A et al. Characterization of human skeletal muscle Ankrd2. Biochem Biophys Res Commun 285:378-86 (2001) doi:10.1006/bbrc.2001.5131
